Regulon: BLA_0357 regulon
Organism: Bifidobacterium animalis subsp. lactis AD011
Source: RegPrecise 3
Regulator type: Transcription factor
Size: 2 genes in 1 operons
Method: comparative genomics reconstruction; positions are relative to the first gene's start codon
Biological process: Galactooligosaccharide utilization
Regulator family: ROK
Regulator locus tag: BLA_0357
Regulog: BLA_0357 - Bifidobacteriaceae

Regulated operons:
- BLA_0357-glgX. Site: TTTTGAAAATCAGCTTTGCAAAA at -104 (score 6.5). Genes: BLA_0357: Transcriptional regulator, ROK family; glgX (BLA_0356): Glycogen debranching enzyme (EC 3.2.1.-).
